Organism: Salmonella paratyphi B (strain ATCC BAA-1250 / SPB7)

Sub-pathway: L-valine from pyruvate
Step 2 of 4: Ketol-acid reductoisomerase (NADP(+)), gene ilvC (SPAB_04854), UniProt A9MXE7, EC 1.1.1.86
  (2R)-2,3-dihydroxy-3-methylbutanoate + NADP(+) = (2S)-2-acetolactate + NADPH + H(+) [RHEA:22068]
  (2R,3R)-2,3-dihydroxy-3-methylpentanoate + NADP(+) = (S)-2-ethyl-2-hydroxy-3-oxobutanoate + NADPH + H(+) [RHEA:13493]
  Cofactors: Mg(2+)
  Function: Involved in the biosynthesis of branched-chain amino acids (BCAA). Catalyzes an alkyl-migration followed by a ketol-acid reduction of (S)-2-acetolactate (S2AL) to yield (R)-2,3-dihydroxy-isovalerate. In the isomerase reaction, S2AL is rearranged via a Mg-dependent methyl migration to produce 3-hydroxy-3-methyl-2-ketobutyrate (HMKB). In the reductase reaction, this 2-ketoacid undergoes a metal-dependent reduction by NADPH to yield (R)-2,3-dihydroxy-isovalerate.
  Evidence for the pathway: by sequence model
Step 3 of 4: Dihydroxy-acid dehydratase, gene ilvD (SPAB_04849), UniProt A9MXE2, EC 4.2.1.9
  (2R)-2,3-dihydroxy-3-methylbutanoate => 3-methyl-2-oxobutanoate + H2O [RHEA:24809]
  (2R,3R)-2,3-dihydroxy-3-methylpentanoate => (S)-3-methyl-2-oxopentanoate + H2O [RHEA:27694]
  Cofactors: [2Fe-2S] cluster, Mg(2+)
  Function: Functions in the biosynthesis of branched-chain amino acids. Catalyzes the dehydration of (2R,3R)-2,3-dihydroxy-3-methylpentanoate (2,3-dihydroxy-3-methylvalerate) into 2-oxo-3-methylpentanoate (2-oxo-3-methylvalerate) and of (2R)-2,3-dihydroxy-3-methylbutanoate (2,3-dihydroxyisovalerate) into 2-oxo-3-methylbutanoate (2-oxoisovalerate), the penultimate precursor to L-isoleucine and L-valine, respectively.
  Evidence for the pathway: by sequence model

Pathway: L-valine biosynthesis (amino-acid biosynthesis) in Salmonella paratyphi B (strain ATCC BAA-1250 / SPB7).
